Variant: ARPC1B mutation
KEGG variant 10095v1, Homo sapiens
Type: Loss of function
Gene: ARPC1B  actin-related protein 2/3 complex subunit 1B

[Variations]
* mutations; OmimVar: 604223

[Networks]
* Cadherin signaling (nt06549)

[Diseases]
* Combined immunodeficiency (H00093)

[References]
* Kahr WH et al. Loss of the Arp2/3 complex component ARPC1B causes platelet abnormalities and predisposes to inflammatory disease. Nat Commun 8:14816 (2017) doi:10.1038/ncomms14816
